Relations of Homo sapiens SNAPC4 in Comparative Toxicogenomics Database, through Pathway Commons
Gene-to-gene relations here were derived automatically, often by joining two papers through a shared chemical. They need not mean that one gene acts on the other.

SNAPC4 has its expression controlled by INS [PMID 28628672].
SNAPC4 has its state changed by AQP7 [PMID 11972053, 32406909]; AQP9 [PMID 11972053, 19341753, 32406909]; AS3MT [PMID 28537708, 32406909]; CTSL [PMID 23968587, 32406909]; GSTO1 [PMID 16930657, 32406909]; PNP [PMID 12928150, 19248796, 32406909]; SLCO1B1 [PMID 16479312, 32406909].
SNAPC4 is affected by 17beta-estradiol [PMID 23019147, 31614463]; 2-methylcholine [PMID 21179406]; 3-isobutyl-1-methyl-7H-xanthine [PMID 28628672]; FR900359 [PMID 37730182]; N(alpha)-methyl-L-tryptophan [PMID 31054353]; aristolochic acid A [PMID 33212167]; arsenite(3-) [PMID 32406909]; atrazine [PMID 22378314]; bisphenol A [PMID 28628672]; cadmium atom [PMID 35301059]; caffeine [PMID 35688186]; cisplatin [PMID 27594783]; coumarin [PMID 35688186]; cyclosporin A [PMID 27989131]; dexamethasone [PMID 28628672]; doxorubicin [PMID 29803840]; formaldehyde [PMID 20655997]; hydrogen peroxide [PMID 20044591, 21179406]; indometacin [PMID 28628672]; quercetin [PMID 21632981]; ribonucleotide; silicon dioxide [PMID 25895662]; temozolomide [PMID 31758290]; valproic acid [PMID 29154799].
SNAPC4 is in a complex with G3BP1.